L-arginine biosynthesis in Actinobacillus pleuropneumoniae serotype 3 (strain JL03)

Class: Amino-acid biosynthesis

Regulator: Arginine repressor, gene argR (APJL_1308), UniProt B0BQM9
  Location: Cytoplasm
  Function: Regulates arginine biosynthesis genes.

Sub-pathway: L-arginine from L-ornithine and carbamoyl phosphate
Step 3 of 3: Argininosuccinate lyase, gene argH (APJL_1201), UniProt B0BQC2, EC 4.3.2.1
  2-(N(omega)-L-arginino)succinate = fumarate + L-arginine [RHEA:24020]
  Location: Cytoplasm
  Evidence for the pathway: by sequence model

Sub-pathway: N(2)-acetyl-L-ornithine from L-glutamate
Step 1 of 4: Amino-acid acetyltransferase, gene argA (APJL_0696), UniProt B0BNY0, EC 2.3.1.1
  L-glutamate + acetyl-CoA = N-acetyl-L-glutamate + CoA + H(+) [RHEA:24292]
  Location: Cytoplasm
  Evidence for the pathway: by sequence model
Step 2 of 4: Acetylglutamate kinase, gene argB (APJL_0248), UniProt B0BSQ0, EC 2.7.2.8
  N-acetyl-L-glutamate + ATP = N-acetyl-L-glutamyl 5-phosphate + ADP [RHEA:14629]
  Location: Cytoplasm
  Function: Catalyzes the ATP-dependent phosphorylation of N-acetyl-L-glutamate.
  Evidence for the pathway: by sequence model
